Pathway figure: Fibroblast growth factor 23: State of the field and future directions
Paper: Fibroblast growth factor 23: State of the field and future directions. Nisan Bhattacharyya, et al. Trends Endocrinol Metab. ;23(12):610-618. PMC3502714, Figure 2
Candidate Homo sapiens genes, from OCR of the figure and alias matching: FGF23, NHERF1, PTH, FURIN, GALNT3, FGFR1

Caption: A) FGF23 is produced by bone cells (primarily osteocytes and osteoblasts), circulates in the blood and acts on the kidney to induce phosphaturia, by lowering blood phosphorus levels, and inhibiting the production of the active vitamin D metabolite 1,25 (OH)2 vitamin D3 (1,25 D). This has the negative feedback effect of decreasing bone FGF23 production. B) FGF23 acts at renal tubule cells by binding to an FGF receptor (FGFR – most likely FGFR1) and its co-receptor Klotho to activate the mitogen-activated protein (MAP) kinase/ extracellular-signal-regulated kinases 1/2 pathway and decrease the transcription, translation and overall activity of the enzyme 25-hydroxyvitamin D3 1-alpha-hydroxylase (1 α hydroxylase), which converts inactive vitamin D to active 1,25-D. Receptor biding also increases phosphate transport into the urine via the sodium-dependent phosphate transporters 2a and c (NaPi2a/c). The latter action partly depends upon the coordinated activity with parathyroid hormone receptor/parathyroid related protein receptor (PTH/PTHrP-R) stimulated activity of Na/H exchange regulatory factor-1 (NHERF1), which is a PDZ domain scaffolding protein that may function to stabilize the PTH/PTHrP-R and NaPi2c in a signaling configuration via the protein kinase C/protein kinase A (PKC/PKA) pathway. C) Osteocytes and osteoblasts are the source of FGF23. In response to elevations in phosphorus and 1,25 D (and to some extent further stimulated by activation of the PTH/cAMP pathway), FGF23 transcription, translation, and secretion are stimulated. There is evidence that iron has an impact on FGF23 levels, which may be by a direct effect on bone cell FGF23 production. The mechanism by which it does, and the way in which it does, remain to be defined. D) FGF23 processing is carried out by the enzymatic activity of the enzymes polypeptide N-acetylgalactosaminyltransferase 3 (GALNT3) and a subtilisin-like proprotein convertase (SPC), probably furin. The overall level of intact, biologically active FGF23 in the circulation is a reflection of the overall activity of GALNT3 and furin. In the absence of glycosylation by GALNT3, FGF23 is cleaved by furin and only the processed, N-terminal (N-term.) and C-terminal (C-term.) degradation products, which are not biologically active, are secreted. The enzyme activity of both GALNT3 and furin are regulated by cAMP. There is emerging evidence, through an as yet undefined mechanism, that iron too may be able to regulate GALNT3 and/or furin activity.
